Aeruginopeptin 228A (cpd11387) in ModelSEED biochemistry

formula C52H68N8O15, charge 0, mass 1044.0; SMILES CC[C@H](C)[C@@H]1NC(=O)[C@H](Cc2ccccc2)N(C)C(=O)[C@H]([C@@H](C)O)N2C(=O)[C@H](CC[C@H]2O)NC(=O)[C@H](Cc2ccc(O)cc2)NC(=O)[C@@H](NC(=O)[C@H](CCC(N)=O)NC(=O)[C@H](O)Cc2ccc(O)cc2)[C@@H](C)OC1=O; InChIKey UXBXSFBQJFREKB-ARBIPWNZSA-N

KEGG C15746; MetaCyc CPD-10384

Formed in:
- H2O [inside] + ATP [inside] + Aeruginopeptin 228A [outside] => ADP [inside] + Phosphate [inside] + H+ [inside] + Aeruginopeptin 228A [inside] (rxn18607, EC 3.6.3.23)